Pathway figure: A potential BAG6/SGTA cycle for cytosolic quality control
Paper: SGTA regulates the cytosolic quality control of hydrophobic substrates. Lydia Wunderley, et al. J Cell Sci. 2014 Nov 1;127(21):4728-4739. PMC4215715, Fig. 7
Automatic matches of the figure's words to Homo sapiens gene names (unchecked): BAGE, CSRP3, SGTA

Caption: A potential BAG6/SGTA cycle for cytosolic quality control. Hydrophobic polypeptides that fail to engage SRP, including tail-anchored (TA) proteins and short fragments of integral membrane proteins, become substrates for both SGTA and the BAG6 complex (step 1). Tail-anchored proteins are most likely passed from SGTA to the BAG6 complex before specific transfer to the ER delivery factor TRC40 (step 2; see ; ; ). By contrast, the binding of MLPs to the BAG6 complex promotes their ubiquitylation () and proteasomal degradation (step 3), a process that is antagonised by SGTA (). We postulate that SGTA normally acts to provide a rescue pathway for prematurely ubiquitylated substrates (step 4), thereby prolonging their opportunity for successful ER delivery and/or native folding. SGTA overexpression causes the inhibition and/or reversal of BAG6-mediated MLP ubiquitylation (step 5), resulting in their accumulation and aggregation.
